Protein complexes predicted from mass spectrometry experiments, hu.MAP 3.0, confidence level 1 of 6 (1 is the highest)
Organism: Homo sapiens

Complex 03120.1: KIF4A, KIF4B
Complex 03121.1: XPA, SLX4, ERCC4
Complex 03122.1: CLDN7, EPCAM
Complex 03123.1: SDE2, RBM8A
Complex 03124.1: DDT, TMT1A, SAR1A, SAR1B
Complex 03125.1: RLN2, RLN1
Complex 03126.1: APEX1, FKBP3, LASP1
Complex 03127.1: ETF1, PABPC1L, GSPT2, MKRN2
Complex 03128.1: AKAP17A, NKAPL, RSBN1L, NKAP, ZCCHC17
Complex 03129.1: LETM2, DYNLT4, DYNC2I1, DYNLT2B
Complex 03130.1: NPEPPS, TMEM164, LRRC8B, LRRC8D, ADCK2, LRRC8A, LRRC8C
Complex 03131.1: CCL22, ADSS2, ADSS1
Complex 03132.1: IRS1, FKBP7
Complex 03133.1: ACP1, SBDS
Complex 03134.1: HDDC2, ZDHHC16
Complex 03135.1: ADCYAP1, PCSK1N
Complex 03136.1: SPIN4, SPIN3, SPINDOC, SPIN1
Complex 03137.1: INSL3, MTERF4
Complex 03138.1: NMUR2, TAOK2
Complex 03139.1: GPR183, TMED8, DOLPP1, FAM193B
Complex 03140.1: RGPD3, ETV3, PPARD
Complex 03141.1: CTAG2, TBC1D9B, TBC1D9
Complex 03142.1: PEX11A, FDX1
Complex 03143.1: SMYD5, LAMTOR1
Complex 03144.1: GALR3, RASA2
Complex 03145.1: AP4M1, CLEC4G, TEPSIN, AP4E1, AP4S1
Complex 03146.1: AREL1, DHRS3, IL18RAP, HMGCR, PIGA, PIGP, ENTREP3, KCNH2, PIGH, ABCC10, ANO1, SLC4A11, PIGQ, CYP4F11
Complex 03147.1: STX6, STX5
Complex 03148.1: BTNL9, EPG5
Complex 03149.1: AP3B1, AP3D1, AP3M2, AP3S2, AP3B2, AP3S1, AP3M1
Complex 03150.1: NOL4, SKA3, NOL4L, NCKAP5L
Complex 03151.1: F9, LMLN
Complex 03152.1: POU3F3, POU5F1
Complex 03153.1: MCC, MSANTD2, AGAP2
Complex 03154.1: ANKMY2, AGO4
Complex 03155.1: KCNT2, PCDHA6, PCDHA3
Complex 03156.1: METTL18, GTF2E1, FCGRT
Complex 03157.1: ATG16L1, ATRIP
Complex 03158.1: SAG, ARRB1
Complex 03159.1: PLOD3, COL5A2, COL5A1, COL18A1, COL9A3, COL9A2, COL13A1, COLGALT1, RITA1
